Organism: Homo sapiens
Source: DisGeNet, disease

Members (45):
ANOS1, AXL, CCDC141, CHD7, CUL4B, DCAF17, DUSP6, FEZF1, FGF17, FGF8, FGFR1, FLRT3, FSHB, GLI2, GNRH1, GNRHR, HAMP, HESX1, HFE, HS6ST1, IL17RD, KISS1R, LHB, LHCGR, LHX3, LHX4, NR0B1, NSMF, POLR3B, PROK2, PROKR2, PROP1, SEMA3A, SEMA3E, SEMA7A, SLC29A3, SLC40A1, SOX10, SOX2, SPRY4, SRA1, TAC3, TACR3, TFR2, WDR11

Category: Idiopathic hypogonadotropic hypogonadism